Pathway: L-methionine biosynthesis via de novo pathway
Organism: Sus scrofa (Pig)

Class: Amino-acid biosynthesis

Sub-pathway: L-methionine from L-homocysteine (BhmT route)
Step 1 of 1: Betaine--homocysteine S-methyltransferase 1, gene BHMT, UniProt Q95332, EC 2.1.1.5
  L-homocysteine + glycine betaine => N,N-dimethylglycine + L-methionine [RHEA:22336] PMID:8798461
  Cofactors: Zn(2+)
  Regulation: Inhibited by dimethylglycine and methylthioacetate.
  Location: Cytoplasm, cytosol. Nucleus
  Function: Involved in the regulation of homocysteine metabolism. Converts betaine and homocysteine to dimethylglycine and methionine, respectively. This reaction is also required for the irreversible oxidation of choline.
